JNK cascade ( IL-1 signaling pathway (through JNK cascade) )

Organism: Homo sapiens
Source: INOH (Pathway Commons 12) P119; GO: JNK cascade (GO:0007254)

PMID: 12620219, 14665666

Steps in order:

Step 1. Phosphorylation
MKK → MKK_p {phosphorylated}
Compartment: cytosol
Enzyme or catalyst: TAK1_p_act {phosphorylated}
Where:
  MKK: any of MAP2K5, MAP2K4, MAP2K7, MAP2K1, MAP2K6, MAP2K3, MAP2K2
  MKK_p: any of MAP2K5, MAP2K4, MAP2K7, MAP2K1, MAP2K6, MAP2K3, MAP2K2
  TAK1_p_act: family of Homo sapiens MAP3K7; Caenorhabditis elegans mom-4
PMID: 12217523, 12620219, 14665666
Next: step 2

Step 2. Phosphorylation
p38 + JNK → JNK_p {phosphorylated} + p38_p {phosphorylated}
Compartment: cytosol
Enzyme or catalyst: MKK_p {phosphorylated}, obsolete activation of JUN kinase activity
Where:
  p38: any of MAPK14, MAPK13, MAPK12, MAPK11
  JNK: any of MAPK8, MAPK9, MAPK10
  JNK_p: any of MAPK8, MAPK9, MAPK10
  p38_p: any of MAPK14, MAPK13, MAPK12, MAPK11
PMID: 12217523, 11460167, 12620219, 14665666
Next: step 3

Step 3. Translocation
JNK_p {phosphorylated} [cytosol] + p38_p {phosphorylated} [cytosol] → p38_p {phosphorylated} [nucleus] + JNK_p {phosphorylated} [nucleus]
Regulated by: nuclear pore complex [nuclear membrane]
PMID: 12620219, 14665666
Next: step 4

Step 4. Phosphorylation reaction
c-JUN → c-JUN_p {phosphorylated at 73, phosphorylated at 63}
Compartment: nucleus
Enzyme or catalyst: JNK_p {phosphorylated}, JUN phosphorylation
Where:
  c-JUN: any of JUN
  c-JUN_p: any of JUN
PMID: 11460167, 12620219, 14665666

Genes (16): JUN, MAP2K1, MAP2K2, MAP2K3, MAP2K4, MAP2K5, MAP2K6, MAP2K7, MAP3K7, MAPK10, MAPK11, MAPK12, MAPK13, MAPK14, MAPK8, MAPK9
Caenorhabditis elegans genes: mom-4